EC 3.2.1.61: mycodextranase

Reaction catalysed:
- Endohydrolysis of (1->4)-alpha-D-glucosidic linkages in alpha-D-glucans containing both (1->3)- and (1->4)-bonds
Comments:
- Products are nigerose and 4-alpha-D-nigerosylglucose.
- No hydrolysis of alpha-D-glucans containing only 1,3- or 1,4-bonds.
Class: Hydrolases (EC 3.-.-.-) > Glycosylases (EC 3.2.-.-) > Glycosidases, i.e. enzymes hydrolyzing O- and S-glycosyl compounds (EC 3.2.1.-)
